# COL21A1
Organism: Homo sapiens
Protein name: Collagen alpha-1(XXI) chain

Receptors in cell-cell communication lists:
- ITGA1+ITGB1: listed by CellPhoneDB (via LIANA), ICELLNET (via LIANA), LIANA consensus
- ITGA10+ITGB1: listed by CellPhoneDB (via LIANA), ICELLNET (via LIANA), LIANA consensus
- ITGA11+ITGB1: listed by CellPhoneDB (via LIANA), ICELLNET (via LIANA), LIANA consensus
- ITGA2+ITGB1: listed by CellPhoneDB (via LIANA), ICELLNET (via LIANA), LIANA consensus
- ITGB1+ITGA1: listed by CellPhoneDB v5, ICELLNET v2; Adhesion by Collagen/Integrin; adhesion-adhesion; ECM interaction: COL; PMID 15147720, 26857815, 16988024, 21421911
- ITGB1+ITGA10: listed by CellPhoneDB v5, ICELLNET v2; Adhesion by Collagen/Integrin; adhesion-adhesion; ECM interaction: COL; PMID 15147720, 26857815, 16988024, 21421911
- ITGB1+ITGA11: listed by CellPhoneDB v5, ICELLNET v2; Adhesion by Collagen/Integrin; adhesion-adhesion; ECM interaction: COL; PMID 15147720, 26857815, 16988024, 21421911
- ITGB1+ITGA2: listed by CellPhoneDB v5, ICELLNET v2; Adhesion by Collagen/Integrin; adhesion-adhesion; ECM interaction: COL; PMID 15147720, 26857815, 16988024, 21421911
- ITGA1 (Integrin alpha-1): listed by NicheNet v2
- ITGA10 (Integrin alpha-10): listed by NicheNet v2
- ITGA11 (Integrin alpha-11): listed by NicheNet v2
- ITGA2 (Integrin alpha-2): listed by NicheNet v2
- ITGB1 (Integrin beta-1): listed by NicheNet v2